Pisiferic acid (cpd06059) in ModelSEED biochemistry

formula C20H27O3, charge -1, mass 315.0; SMILES CC(C)c1cc2c(cc1O)[C@@]1(C(=O)[O-])CCCC(C)(C)[C@@H]1CC2; InChIKey ATHWSPHADLLZSS-PXNSSMCTSA-M

Synonyms: 11-hydroxyabieta-8,11,13-trien-20-oate; 12-hydroxyabieta-8,11,13-trien-20-oate; pisiferate

KEGG C09163; MetaCyc CPD-23297; ChEBI 167487

Formed in:
- 3 O2 + Ferruginol + 3 reduced [NADPH--hemoprotein reductase] <=> 4 H2O + 4 H+ + Pisiferic acid + 3 oxidized [NADPH--hemoprotein reductase] (rxn56171)
- O2 + Reduced flavin + 20-oxoferruginol <=> H2O + 2 H+ + Pisiferic acid + Flavin (rxn57106)
- 3 O2 + Ferruginol + 3 Reduced flavin <=> 4 H2O + 4 H+ + Pisiferic acid + 3 Flavin (rxn58676)